MNXR160829: Phosphatidylinositol specific phospholipase C (16:0/20:5(5Z,8Z,11Z,14Z,17Z))

Reaction: 1,2-Diacyl-sn-glycerol(16:0/20:5(5Z,8Z,11Z,14Z,17Z)) + 1D-myo-inositol 1,4,5-trisphosphate = 1-Phosphatidyl-1D-myo-inositol 4,5-bisphosphate(16:0/20:5(5Z,8Z,11Z,14Z,17Z)) + H2O
Not balanced or not checked.
Compounds:
- 1,2-Diacyl-sn-glycerol(16:0/20:5(5Z,8Z,11Z,14Z,17Z)) (MNXM1091517; biggM:12dgr160205n3)
- 1D-myo-inositol 1,4,5-trisphosphate (MNXM1103971; chebi:203600), C6H9O15P3, charge -6, SMILES O=P([O-])([O-])O[C@@H]1[C@H](O)[C@H](O)[C@@H](OP(=O)([O-])[O-])[C@H](OP(=O)([O-])[O-])[C@H]1O
- 1-Phosphatidyl-1D-myo-inositol 4,5-bisphosphate(16:0/20:5(5Z,8Z,11Z,14Z,17Z)) (MNXM1093649; biggM:pail45p160205n3)
- H2O (WATER; mnx:WATER), H2O, charge 0, SMILES [H]O[H]

The same reaction in each source database:
- BiGG PIPLC_PALM_EPA_c (Phosphatidylinositol specific phospholipase C (16:0/20:5(5Z,8Z,11Z,14Z,17Z))): H+ + 1D myo Inositol 1 4 5 trisphosphate C6H9O15P3 + 1,2-Diacyl-sn-glycerol(16:0/20:5(5Z,8Z,11Z,14Z,17Z)) = H2O H2O + 1-Phosphatidyl-1D-myo-inositol 4,5-bisphosphate(16:0/20:5(5Z,8Z,11Z,14Z,17Z))
